# GUCY1A1
Organism: Homo sapiens

Complexes listed under this subunit:
1. GUCY1A3-B2: GUCY1B2, GUCY1A1 [SIGNOR]